Caption: Enzyme subcellular localization prediction of two complete metabolic pathways, including the TCA cycle (black rectangles) and glyoxylate cycle (grey rectangles), and a subset of the ethanol oxidation pathway (white rectangles), given localization data for enzymes in other connected pathways (white ellipses) as input. Transport reactions are marked by dotted arrows.
Paper: Network-based prediction of metabolic enzymes' subcellular localization. Shira Mintz-Oron, et al. Bioinformatics. 2009 Jun 15;25(12):i247-i1252. PMC2687963, Fig. 4
Pathway figure: Network-based prediction of metabolic enzymes' subcellular localization
